P2RY11 (Homo sapiens): relations recorded in Comparative Toxicogenomics Database
This database curates links between chemicals and genes. Its gene-to-gene pairs are inferred by rule, often only because both genes are linked to the same chemical, so the cited papers may not show a direct effect.

P2RY11 changes the state of IL1B [PMID 29642561].
P2RY11 controls expression of BCL2 [PMID 21503959]; CXCL8 [PMID 19815812].
P2RY11 is affected by 17beta-estradiol [PMID 23019147]; 2-methylcholine [PMID 21179406]; adenosine 5'-[gamma-thio]triphosphate; aristolochic acid A [PMID 33212167]; atrazine [PMID 22378314]; cisplatin [PMID 27392435]; genistein [PMID 23019147]; quercitrin [PMID 25193878]; sulforaphane [PMID 31838189]; temozolomide [PMID 31758290]; valproic acid [PMID 29154799].